Organism: Saccharomyces cerevisiae S288C
EC: 1.1.1.9

Reactions catalysed:
D-Xylitol + NAD => NADH + Hydrogen Ion + D-Xylulose

Enzyme or complex: D-xylulose reductase (XYL2, UniProt Q07993)